Candidate Caenorhabditis elegans genes, from OCR of the figure and alias matching: lin-44, lin-17, pop-1

Caption: Model for SON-1 function. SON-1 and a POP-1-like protein antagonistically regulate gene expression in Wnt-responding cells. The POP-1-like activity inhibits gene transcription, whereas SON-1 facilitates gene transcription. SON-1 might facilitate gene transcription after the inhibitory effect of the POP-1-like activity is relieved on activation of the Wnt pathway. SON-1 could change the chromatin conformation in favor of gene expression. Alternatively, SON-1 could interact with other transcription factors to help stimulate gene expression. (POP-1) A POP-1-like protein; (TF) transcription factor.
Paper: An HMG1-like protein facilitates Wnt signaling in Caenorhabditis elegans. Lily I. Jiang, et al. Genes Dev. 1999 Apr 1;13(7):877-889. PMC316596, F8
Pathway figure: SON-1 function
